MNXR165642: ecdysone 20-monooxygenase

Reaction: AH2 (MNXM1105763) + ecdysone (MNXM727021) + O2 (MNXM735438) = A (MNXM35) + 20-hydroxyecdysone (MNXM733384) + H2O (WATER)
Not balanced or not checked.
Compounds:
- AH2 (MNXM1105763; chebi:17499), H4*, charge 0, SMILES [H][*]([H])([H])[H]
- ecdysone (MNXM727021; chebi:16688), C27H44O6, charge 0, SMILES C[C@H]([C@H](O)CCC(C)(C)O)[C@H]1CC[C@@]2(O)C3=CC(=O)[C@@H]4C[C@@H](O)[C@@H](O)C[C@]4(C)[C@H]3CC[C@]12C
- O2 (MNXM735438; chebi:15379), O2, charge 0, SMILES O=O
- A (MNXM35; chebi:13193), H4*, charge 0, SMILES [H][*]([H])([H])[H]
- 20-hydroxyecdysone (MNXM733384; chebi:16587), C27H44O7, charge 0, SMILES CC(C)(O)CC[C@@H](O)[C@](C)(O)[C@H]1CC[C@@]2(O)C3=CC(=O)[C@@H]4C[C@@H](O)[C@@H](O)C[C@]4(C)[C@H]3CC[C@]12C
- H2O (WATER; mnx:WATER), H2O, charge 0, SMILES [H]O[H]
EC numbers: 1.14.99.22 (ecdysone 20-monooxygenase)

The same reaction in each source database:
- Rhea 14021: ecdysone + AH2 + O2 = 20-hydroxyecdysone + A + H2O
